Glycerophospholipids
Homo sapiens, Comparative Toxicogenomics Database, MeSH D020404

Effects on cell and tissue processes:
- [di-n-hexyl phthalate affects glycerophospholipid metabolic process] which results in increased abundance of Glycerophospholipids, in Bone and Bones, Cell Line, Tumor (PMID 33043605)
- [Organophosphates affects regulation of lipid metabolic process] which results in increased abundance of Glycerophospholipids, in Granulosa Cells, Cell Line, Tumor (PMID 38603619)
